OR9A4 (olfactory receptor, family 9, subfamily A, member 4)
Signalling relations curated in SPIKE. Organism: Homo sapiens.

Member of: Olfactory receptors-F9 (family)